5,6-epoxy-3-hydroxy-9-apo-beta-caroten-9-one (cpd24754) in ModelSEED biochemistry

formula C13H20O3, charge 0, mass 224.0; SMILES CC(=O)/C=C/C12OC1(C)CC(O)CC2(C)C; InChIKey VYKLRWGPNUVKNC-AATRIKPKSA-N

MetaCyc CPD-7203

Formed in:
- 2 O2 + Violaxanthin => 4,9-dimethyldodeca-2,4,6,8,10-pentaene-1,12-dial + 2 5,6-epoxy-3-hydroxy-9-apo-beta-caroten-9-one (rxn24499, EC 1.14.99.-)
- O2 + 9-cis-Violaxanthin => 5,6-epoxy-3-hydroxy-12'-apo-beta-caroten-12'-al + 5,6-epoxy-3-hydroxy-9-apo-beta-caroten-9-one (rxn24500, EC 1.14.99.-)
- O2 + 5,6-epoxy-3-hydroxy-12'-apo-beta-caroten-12'-al => 4,9-dimethyldodeca-2,4,6,8,10-pentaene-1,12-dial + 5,6-epoxy-3-hydroxy-9-apo-beta-caroten-9-one (rxn24501, EC 1.14.99.-)
- O2 + 9'-cis-Neoxanthin => 3,5-dihydroxy-6,7-didehydro-12'-apo-beta-caroten-12'-al + 5,6-epoxy-3-hydroxy-9-apo-beta-caroten-9-one (rxn24503, EC 1.14.99.-)